MNXR114709: reaction in the MetaNetX namespace

Reaction: acetyl-CoA (MNXM1104266) + 3 malonyl-CoA (MNXM1106093) + Acyl-carrier protein (MNXM740694) = 3 CO2 (MNXM13) + Orsellinate-[acp] (MNXM165050) + 4 CoA (MNXM727276) + H2O (WATER)
Not balanced or not checked.
EC numbers: 2.3.1.-

The same reaction in each source database:
- KEGG R11412: Acetyl-CoA + 3 Malonyl-CoA + Acyl-carrier protein <=> Orsellinate-[acp] + 4 CoA + 3 CO2 + H2O
